MNXR156166: reaction in the MetaNetX namespace

Reaction: Eicosanoyl-ACP (MNXM1092943) + 9 CO2 (MNXM13) + 18 NADP(+) (MNXM5) + 9 acyl carrier protein = Acetyl-[pcp] (MNXM727672) + 9 carboxyacetyl-[acyl-carrier protein] (MNXM731937) + 18 NADPH (MNXM738702)
Not balanced or not checked.

The same reaction in each source database:
- BiGG EICACP: 9 Acyl carrier protein + 9 CO2 CO2 + 18 Nicotinamide adenine dinucleotide phosphate + Eicosanoyl-ACP = Acetyl-ACP + 9 Malonyl-[acyl-carrier protein] + 18 Nicotinamide adenine dinucleotide phosphate - reduced
